Reaction: H2O + O2 + Cephalosporin C <-> NH3 + H2O2 + 7-(5-Carboxyl-5-oxopentanyl)-aminocephalosporinate (SABIO-RK)